conserved hypothetical protein (PA0006); also called yaeD

Organism: Pseudomonas aeruginosa PAO1
Location: Cytoplasmic
General function: carbohydrate metabolic process
Specific function: phosphatase activity

Gene Ontology:
Function: phosphatase activity
Process: carbohydrate metabolic process